Histidine metabolism in Xylella fastidiosa
Subsystem of Oliveira2022 - GSM Model of the Xylella fastidiosa’s_iMS508 (BioModels MODEL2205020002), a genome-scale metabolic model of Xylella fastidiosa. It holds 11 reactions and 9 genes.

1. L-Histidinolphosphate+H2O=>L-Histidinol+Orthophosphate, EC 3.1.3.15
   L-Histidinol phosphate + H2O => L-Histidinol + Orthophosphate  (cytoplasmic)
   Genes: B9J09_RS03835

2. L-Histidinol+NAD+=>L-Histidinal+NADH+H+, EC 1.1.1.23
   L-Histidinol + NAD+ => NADH + H+ + L-Histidinal  (cytoplasmic)
   Genes: B9J09_RS03825

3. L-Histidinal+H2O+NAD+=>L-Histidine+NADH+H+, EC 1.1.1.23
   NAD+ + H2O + L-Histidinal => L-Histidine + NADH + H+  (cytoplasmic)
   Genes: B9J09_RS03825

4. L-Histidine+2-Oxoglutarate<=>Imidazol-5-yl-pyruvate+L-Glutamate, EC 2.6.1.57
   L-Histidine + 2-Oxoglutarate <=> Imidazol-5-yl-pyruvate + L-Glutamate  (cytoplasmic)
   Genes: B9J09_RS00150

5. L-Histidinolphosphate+2-Oxoglutarate<=>3-(Imidazol-4-yl)-2-oxopropylphosphate+L-Glutamate, EC 2.6.1.9
   L-Histidinol phosphate + 2-Oxoglutarate <=> 3-(Imidazol-4-yl)-2-oxopropyl phosphate + L-Glutamate  (cytoplasmic)
   Genes: B9J09_RS03830

6. 1-(5-Phospho-D-ribosyl)-ATP+Diphosphate<=>ATP+5-Phospho-alpha-D-ribose1-diphosphate, EC 2.4.2.17
   1-(5-Phospho-D-ribosyl)-ATP + Diphosphate <=> ATP + 5-Phospho-alpha-D-ribose 1-diphosphate  (cytoplasmic)
   Genes: hisG [B9J09_RS03820]

7. 1-(5-Phospho-D-ribosyl)-ATP+H2O=>Phosphoribosyl-AMP+Diphosphate, EC 3.6.1.31
   1-(5-Phospho-D-ribosyl)-ATP + H2O => Diphosphate + Phosphoribosyl-AMP  (cytoplasmic)
   Genes: B9J09_RS03855

8. Phosphoribosyl-AMP+H2O<=>5-(5-Phospho-D-ribosylaminoformimino)-1-(5-phosphoribosyl)-imidazole-4-carboxamide, EC 3.5.4.19
   H2O + Phosphoribosyl-AMP <=> 5-(5-Phospho-D-ribosylaminoformimino)-1-(5-phosphoribosyl)-imidazole-4-carboxamide  (cytoplasmic)
   Genes: B9J09_RS03855

9. 5-(5-Phospho-D-ribosylaminoformimino)-1-(5-phosphoribosyl)-imidazole-4-carboxamide=>N-(5'-Phospho-D-1'-ribulosylformimino)-5-amino-1-(5''-phospho-D-ribosyl)-4-imidazolecarboxamide, EC 5.3.1.16
   5-(5-Phospho-D-ribosylaminoformimino)-1-(5-phosphoribosyl)-imidazole-4-carboxamide => N-(5\'-Phospho-D-1\'-ribulosylformimino)-5-amino-1-(5\'\'-phospho-D-ribosyl)-4-imidazolecarboxamide  (cytoplasmic)
   Genes: B9J09_RS03845

10. N-(5'-Phospho-D-1'-ribulosylformimino)-5-amino-1-(5''-phospho-D-ribosyl)-4-imidazolecarboxamide+L-Glutamine=>D-erythro-1-(Imidazol-4-yl)glycerol3-phosphate+1-(5'-Phosphoribosyl)-5-amino-4-imidazolecarboxamide+L-Glutamate, EC 4.3.2.10
   L-Glutamine + N-(5\'-Phospho-D-1\'-ribulosylformimino)-5-amino-1-(5\'\'-phospho-D-ribosyl)-4-imidazolecarboxamide => D-erythro-1-(Imidazol-4-yl)glycerol 3-phosphate + 1-(5\'-Phosphoribosyl)-5-amino-4-imidazolecarboxamide + L-Glutamate  (cytoplasmic)
   Genes: B9J09_RS03840 and B9J09_RS03850

11. D-erythro-1-(Imidazol-4-yl)glycerol3-phosphate=>3-(Imidazol-4-yl)-2-oxopropylphosphate+H2O, EC 4.2.1.19
   D-erythro-1-(Imidazol-4-yl)glycerol 3-phosphate => 3-(Imidazol-4-yl)-2-oxopropyl phosphate + H2O  (cytoplasmic)
   Genes: B9J09_RS03835